A lipid-related gene of Danio rerio (LIPID MAPS Proteome Database).

Similarity: Belongs to the nuclear hormone receptor family.
Similarity: Contains nuclear receptor DNA-binding domain.
GO function: sequence-specific DNA binding (IEA); sequence-specific DNA binding transcription factor activity (IEA); steroid hormone receptor activity (IEA); zinc ion binding (IEA)
GO process: transcription, DNA-templated (IEA)
GO component: nucleus (IEA)
Domains: Nuclear hormone receptor, ligand-binding; Nuclear hormone receptor, ligand-binding, core; Retinoid X receptor/HNF4; Steroid hormone receptor; Zinc finger, NHR/GATA-type; Zinc finger, nuclear hormone receptor-type

Together, these records describe hnf4g, hepatocyte nuclear factor 4, gamma (Danio rerio).